Possible Homo sapiens genes, matched automatically to the figure's text: DHRS9, CYP17A1, CYP11A1

Caption: The illustration of intratumoral steroidogenesis pathway in castration-resistant prostate cancer tissue. T and DHT can be produced from cholesterol or DHEA via either the classical pathway, indicated by blue arrows or using the backdoor pathway, indicated by red arrows. The conversion of cholesterol into intermediate products is indicated by black arrows. Steroidogenic enzymes involved in each conversion are indicated in blue capital letters. T, testosterone; DHT, dihydrotestosterone; DHEA, dehidroepiandroseterone.
Paper: Intratumoral steroidogenesis in castration-resistant prostate cancer: a target for therapy. Inna Armandari, et al. Prostate Int. 2014 Sep;2(3):105-113. PMC4186953, F1
Pathway figure: The illustration of intratumoral steroidogenesis pathway in castration-resistant prostate cancer tissue
